Automatic matches of the figure's words to Homo sapiens gene names (unchecked): CHUK, NFKB1, IKBKG, MKNK2, RPS6KA3, PDGFA, GRB2, ELK4, MYC, BRAF, FGF19, FGFR4, DUSP6, RASA2, DUSP10, PPP3CB, STK3, ARRB2, TRADD, TRAF2, FOS, DAXX, PPM1A, FAS, AKT2, MECOM, GADD45G, TP53, TRAF6, MEF2C

Caption: Localization of 38 DEGs in the MAPK signaling pathway. These respective positions were marked in the Sus scrofa MAPK signaling pathway as retrieved from the KEGG database. The red, green, and gray boxes indicate upregulated, downregulated, and nonregulated genes, respectively.
Paper: Identification and Characterization of MAPK Signaling Pathway Genes and Associated lncRNAs in the Ileum of Piglets Infected by Clostridium perfringens Type C. Ruirui Luo, et al. Biomed Res Int. 2020;2020:8496872. PMC7443001, F3
Pathway figure: Localization of 38 DEGs in the MAPK signaling pathway
